Possible Homo sapiens genes, matched automatically to the figure's text: LAP, ULK1, UVRAG, ATG7, ATG5
Possible Mus musculus genes, matched automatically to the figure's text: Ulk1, Uvrag, Atg7, Atg5

Caption: Non-canonical autophagy in the clearance of dead cells. LC3-associated phagocytosis (LAP) is the process by which phagosomes become decorated with LC3 and are subsequently trafficked to the lysosome for degradation. LAP uses a subset of the canonical autophagy machinery, but notably does not need the ULK1 pre-initiation complex, and again, distinct from canonical autophagy, requires Rubicon and Nox2. Following ingestion, dying cells are rapidly degraded and do not induce an autoimmune response. However, when components of the LAP pathway are genetically deleted, although dying cells are engulfed normally they are not degraded and hence the nuclear material escapes and leads to an immune response. Consequently, a systemic inflammatory disease resembling lupus develops
Paper: Non-canonical autophagy LAPs lupus. A K Simon, et al. Cell Death Differ. 2016 Aug;23(8):1267-1268. PMC4947675, F1
Pathway figure: Non-canonical autophagy in the clearance of dead cells
